MNXR201255: (Kdo)-lipid IVA 3-deoxy-D-manno-octulosonic acid transferase

Reaction: CMP (MNXM1103302) + an alpha-Kdo-(2->4)-alpha-Kdo-(2->6)-lipid IVA (MNXM1133694) + H(+) (MNXM1) = an alpha-Kdo-(2->6)-lipid IVA (MNXM1133693) + CMP-3-deoxy-beta-D-manno-octulosonate (MNXM1364525)
Mass and charge balanced.
EC numbers: 2.4.99.13 ((Kdo)-lipid IVA 3-deoxy-D-manno-octulosonic acid transferase)

The same reaction in each source database:
- Rhea 69392: an alpha-Kdo-(2->6)-lipid IVA + CMP-3-deoxy-beta-D-manno-octulosonate = an alpha-Kdo-(2->4)-alpha-Kdo-(2->6)-lipid IVA + CMP + H(+)
